sucrose-3-decanoyl-4-isovalerate (cpd34945) in ModelSEED biochemistry

formula C27H48O13, charge 0, mass 580.668; SMILES CCCCCCCCCC(=O)O[C@@H]1[C@@H](O)[C@@H](O[C@]2(CO)O[C@H](CO)[C@@H](O)[C@@H]2O)O[C@H](CO)[C@H]1OC(=O)CC(C)C; InChIKey YCACPQDCMKYMTN-QUXAAEGESA-N

Synonyms: 3-decanoyl-4-(3-methylbutanoyl)sucrose; 3-decanoyl-4-(isovaleryl)sucrose

MetaCyc CPD-19026

Formed in:
- Decanoyl-CoA + sucrose mono-4-isovalerate <=> CoA + sucrose-3-decanoyl-4-isovalerate (rxn60674)
Consumed in:
- Isovaleryl-CoA + sucrose-3-decanoyl-4-isovalerate <=> CoA + sucrose-3-decanoyl-4-isoveleroyl-3'-isovalerate (rxn57603)